Candidate Homo sapiens genes, from OCR of the figure and alias matching: MSC, ADAMTS5, COL2A1, SOX9

Caption: miRNA alterations affect cartilage synthesis. The inflammatory factor IL-1β affects chondrocyte anabolism and catabolism either through the NFκB signaling pathway or by altering the expression of miRNAs. During the differentiation of MSC in cartilage, the expression of cartilage-specific genes and positive regulatory miRNAs increased and that of the negative modulating miRNAs decreased. IL, interleukin; miRNA, microRNA; MSC, mesenchymal stem cell; NFkB, nuclear factor kappa-light-chain-enhancer of activated B cells
Paper: Single-cell sequencing, genetics, and epigenetics reveal mesenchymal stem cell senescence in osteoarthritis (Review). Dunyong Tan, et al. Int J Mol Med. 2024 Jan;53(1). PMC10688769, F4
Pathway figure: miRNA alterations affect cartilage synthesis
